NDUFS4 (NADH dehydrogenase (ubiquinone) Fe-S protein 4, 18kDa (NADH-coenzyme Q reductase))
Signalling relations curated in SPIKE. Organism: Homo sapiens.

Member of: IP sub-complex (complex)